Pyrimidine metabolism (pathway)

ModelSEED model template for fungi. Each reaction is followed by the functional roles that bring it into a model.

ATP + 2'-Deoxy-5-hydroxymethylcytidine-5'-diphosphate <=> ADP + 2'-Deoxy-5-hydroxymethylcytidine-5'-triphosphate (rxn00107; conditional)
  requires: nucleoside-diphosphate kinase (EC 2.7.4.6)
ADP + 2'-Deoxy-5-hydroxymethylcytidine-5'-diphosphate <=> ATP + 5-Hydroxymethyldeoxycytidylate (rxn00108; conditional)
H2O + 5-10-Methylenetetrahydrofolate + dCMP <=> Tetrahydrofolate + 5-Hydroxymethyldeoxycytidylate (rxn01223; conditional)
  requires: Deoxycytidylate 5-hydroxymethyltransferase (EC 2.1.2.8)
H2O + UDP => Phosphate + H+ + UMP (rxn00116; conditional)
ATP + UMP <=> ADP + UDP (rxn00119; conditional)
  requires: Uridylate kinase (EC 2.7.4.-)
ATP + UDP <=> ADP + UTP (rxn00117; conditional)
  requires: Nucleoside diphosphate kinase (EC 2.7.4.6) OR nucleoside-diphosphate kinase (EC 2.7.4.6)
H2O + UTP => Phosphate + UDP + H+ (rxn00120; conditional)
H2O + CMP <=> ribose-5-phosphate + Cytosine (rxn00362; conditional)
H2O + H+ + Cytosine => NH3 + Uracil (rxn00717; conditional)
  requires: Cytosine deaminase (EC 3.5.4.1)
Uracil + ribose-5-phosphate => H2O + Pseudouridine 5'-phosphate (rxn00776; conditional)
  requires: (tRNA pseudouridine synthase B (EC 4.2.1.70) AND tRNA pseudouridine synthase A (EC 4.2.1.70)) OR (Ribosomal large subunit pseudouridine synthase D (EC 4.2.1.70) AND Ribosomal large subunit pseudouridine synthase C (EC 4.2.1.70) AND Ribosomal large subunit pseudouridine synthase E (EC 5.4.99.-) AND Ribosomal large subunit pseudouridine synthase B (EC 4.2.1.70) AND Ribosomal large subunit pseudouridine synthase A (EC 4.2.1.70) AND Ribosomal small subunit pseudouridine synthase A (EC 4.2.1.70))
ATP + Pseudouridine <=> ADP + H+ + Pseudouridine 5'-phosphate (rxn02375; conditional)
H2O + CMP => Phosphate + Cytidine (rxn00363; conditional)
  requires: 5'-nucleotidase (EC 3.1.3.5)
ATP + Cytidine <=> ADP + CMP + H+ (rxn00365; conditional)
  requires: Uridine kinase (EC 2.7.1.48) [C1] OR Uridine kinase (EC 2.7.1.48)
ATP + CMP <=> ADP + CDP (rxn00364; conditional)
  requires: Cytidylate kinase (EC 2.7.4.14)
H2O + CDP => Phosphate + CMP + H+ (rxn00366; conditional)
H2O + 2 ATP + L-Glutamine + H2CO3 => 2 ADP + Phosphate + L-Glutamate + 2 H+ + Carbamoylphosphate (rxn00414; conditional)
  requires: Carbamoyl-phosphate synthase large chain (EC 6.3.5.5) AND Carbamoyl-phosphate synthase small chain (EC 6.3.5.5)
L-Aspartate + Carbamoylphosphate => Phosphate + H+ + N-Carbamoyl-L-aspartate (rxn01018; conditional)
  requires: Aspartate carbamoyltransferase (EC 2.1.3.2) OR Aspartate carbamoyltransferase regulatory chain (PyrI)
H2O + S-Dihydroorotate <=> H+ + N-Carbamoyl-L-aspartate (rxn01465; conditional)
  requires: Dihydroorotase (EC 3.5.2.3)
H+ + Orotidylic acid => CO2 + UMP (rxn00710; conditional)
  requires: Orotidine 5'-phosphate decarboxylase (EC 4.1.1.23) OR orotidine-5'-phosphate decarboxylase (EC 4.1.1.23)
H2O + UMP => Phosphate + Uridine (rxn00708; conditional)
  requires: 5'-nucleotidase (EC 3.1.3.5)
ATP + Uridine <=> ADP + H+ + UMP (rxn00709; conditional)
  requires: Uridine kinase (EC 2.7.1.48) [C1] OR Uridine kinase (EC 2.7.1.48)
Uracil + PRPP => PPi + UMP (rxn00711; conditional)
  requires: Pyrimidine operon regulatory protein PyrR AND Uracil phosphoribosyltransferase (EC 2.4.2.9)
NAD + Hydrouracil <=> NADH + H+ + Uracil (rxn00719; conditional)
NADP + Hydrouracil <=> NADPH + H+ + Uracil (rxn00720; conditional)
  requires: Dihydropyrimidine dehydrogenase [NADP+] (EC 1.3.1.2)
Phosphate + Uridine <=> Uracil + Ribose 1-phosphate (rxn01366; conditional)
  requires: Pyrimidine-nucleoside phosphorylase (EC 2.4.2.2) OR Uridine phosphorylase (EC 2.4.2.3)
Phosphate + Cytidine <=> Cytosine + Ribose 1-phosphate (rxn01648; conditional)
  requires: Pyrimidine-nucleoside phosphorylase (EC 2.4.2.2)
H2O + Cytidine <=> D-Ribose + Cytosine (rxn01541; conditional)
H2O + UppppU => UTP + 2 H+ + UMP (rxn00714; conditional)
  requires: Bis(5'-nucleosyl)-tetraphosphatase (asymmetrical) (EC 3.6.1.17)
UTP + Cytidine <=> UDP + CMP + H+ (rxn00368; conditional)
  requires: Uridine kinase (EC 2.7.1.48) [C1] OR Uridine kinase (EC 2.7.1.48)
H2O + H+ + 5-Methylcytosine => NH3 + Thymine (rxn01025; conditional)
  requires: Cytosine deaminase (EC 3.5.4.1)
NAD + Dihydrothymine <=> NADH + H+ + Thymine (rxn01027; conditional)
NADP + Dihydrothymine <=> NADPH + H+ + Thymine (rxn01028; conditional)
  requires: Dihydropyrimidine dehydrogenase [NADP+] (EC 1.3.1.2)
Phosphate + Thymidine <=> Thymine + deoxyribose-1-phosphate (rxn01146; conditional)
  requires: Thymidine phosphorylase (EC 2.4.2.4)
Phosphate + Deoxyuridine <=> Uracil + deoxyribose-1-phosphate (rxn01799; conditional)
  requires: Purine nucleoside phosphorylase (EC 2.4.2.1) OR Pyrimidine-nucleoside phosphorylase (EC 2.4.2.2) OR purine-nucleoside phosphorylase (EC 2.4.2.1)
O2 + S-Dihydroorotate => H2O2 + Orotate (rxn01360; conditional)
  requires: dihydroorotate dehydrogenase (fumarate) (EC 1.3.98.1)
NAD + S-Dihydroorotate <=> NADH + H+ + Orotate (rxn01361; conditional)
PRPP + Orotate => PPi + Orotidylic acid (rxn01362; conditional)
  requires: Orotate phosphoribosyltransferase (EC 2.4.2.10)
H2O + Hydrouracil => H+ + 3-Ureidopropanoate (rxn01626; conditional)
  requires: Dihydropyrimidinase (EC 3.5.2.2)
H2O + 2 H+ + 3-Ureidopropanoate => CO2 + NH3 + beta-Alanine (rxn00654; conditional)
  requires: Beta-ureidopropionase (EC 3.5.1.6)
H2O + Dihydrothymine => H+ + 3-Ureidoisobutyrate (rxn02190; conditional)
  requires: Dihydropyrimidinase (EC 3.5.2.2)
H2O + 2 H+ + 3-Ureidoisobutyrate => CO2 + NH3 + 3-Aminoisobutanoate (rxn03188; conditional)
  requires: Beta-ureidopropionase (EC 3.5.1.6)
H2O + 2',3'-Cyclic UMP => H+ + 3'-UMP (rxn02522; conditional)
  requires: 2',3'-cyclic-nucleotide 2'-phosphodiesterase (EC 3.1.4.16)
H2O + 3'-UMP => Phosphate + Uridine (rxn01367; conditional)
UTP + Uridine <=> UDP + H+ + UMP (rxn00712; conditional)
  requires: Uridine kinase (EC 2.7.1.48) [C1]
GTP + Uridine <=> GDP + H+ + UMP (rxn00713; conditional)
  requires: Uridine kinase (EC 2.7.1.48) [C1] OR Uridine kinase (EC 2.7.1.48)
ITP + Uridine <=> H+ + IDP + UMP (rxn00715; conditional)
  requires: Uridine kinase (EC 2.7.1.48) [C1] OR Uridine kinase (EC 2.7.1.48)
ITP + Cytidine <=> CMP + H+ + IDP (rxn00707; conditional)
  requires: Cytidylate kinase (EC 2.7.4.14)
H2O + 2',3'-Cyclic CMP => H+ + 3'-CMP (rxn02762; conditional)
  requires: 2',3'-cyclic-nucleotide 2'-phosphodiesterase (EC 3.1.4.16)
H2O + 3'-CMP => Phosphate + Cytidine (rxn01704; conditional)
GTP + Cytidine <=> GDP + CMP + H+ (rxn00369; conditional)
  requires: Uridine kinase (EC 2.7.1.48) [C1] OR Uridine kinase (EC 2.7.1.48)
H2O + Malonylurea <=> Malonuric acid (rxn06105; conditional)
H2O + Malonuric acid <=> H+ + Urea + Malonate (rxn07445; conditional)
2 H2O + 5-Methylbarbiturate <=> 2 H+ + Urea + Methylmalonate (rxn11578; conditional)
Fumarate + S-Dihydroorotate <=> Succinate + Orotate (rxn13251; gapfilling)
S-Dihydroorotate + Chinone <=> Orotate + Quinol (rxn14299; conditional)
H2O + CTP <=> PPi + CMP + H+ (rxn00367; conditional)
H2O + CTP + H+ => NH3 + UTP (rxn00407; conditional)
  requires: Deoxycytidine triphosphate deaminase (EC 3.5.4.13)
ATP + NH3 + UTP <=> ADP + Phosphate + CTP + 2 H+ (rxn00410; conditional)
  requires: CTP synthase (EC 6.3.4.2)
H2O + CTP => Phosphate + H+ + CDP (rxn00408; conditional)
ATP + CDP <=> ADP + CTP (rxn00409; conditional)
  requires: Nucleoside diphosphate kinase (EC 2.7.4.6) OR nucleoside-diphosphate kinase (EC 2.7.4.6)
CTP + trdrd => H2O + dCTP + trdox (rxn05235; conditional)
  requires: Ribonucleotide reductase of class III (anaerobic), large subunit (EC 1.17.4.2) OR ribonucleoside-triphosphate reductase (EC 1.17.4.2)
H2O + dCTP => PPi + H+ + dCMP (rxn01222; conditional)
H2O + H+ + dCMP => NH3 + dUMP (rxn01217; conditional)
  requires: dCMP deaminase (EC 3.5.4.12)
ATP + dUMP <=> ADP + dUDP (rxn01517; conditional)
  requires: Uridylate kinase (EC 2.7.4.-) OR dTMP kinase (EC 2.7.4.9)
ATP + dUDP <=> ADP + dUTP (rxn01678; conditional)
  requires: Nucleoside diphosphate kinase (EC 2.7.4.6) OR nucleoside-diphosphate kinase (EC 2.7.4.6)
H2O + dUTP => PPi + H+ + dUMP (rxn01519; conditional)
  requires: Deoxyuridine 5'-triphosphate nucleotidohydrolase (EC 3.6.1.23)
5-10-Methylenetetrahydrofolate + dUMP => dTMP + Dihydrofolate (rxn01520; conditional)
  requires: Thymidylate synthase (EC 2.1.1.45)
H2O + dTMP => Phosphate + Thymidine (rxn01145; conditional)
  requires: 5'-nucleotidase (EC 3.1.3.5)
ATP + Thymidine <=> ADP + H+ + dTMP (rxn01143; conditional)
  requires: Thymidine kinase (EC 2.7.1.21)
ATP + dTMP <=> ADP + dTDP (rxn01513; conditional)
  requires: Thymidylate kinase (EC 2.7.4.9) OR dTMP kinase (EC 2.7.4.9)
H2O + dTDP => Phosphate + H+ + dTMP (rxn01511; conditional)
H2O + ATP + L-Glutamine + UTP => ADP + Phosphate + L-Glutamate + CTP + 2 H+ (rxn00412; conditional)
  requires: CTP synthase (EC 6.3.4.2)
H2O + UTP => PPi + H+ + UMP (rxn00463; conditional)
dATP + Uridine <=> H+ + UMP + dADP (rxn01129; conditional)
  requires: Uridine kinase (EC 2.7.1.48) [C1]
dATP + Cytidine <=> CMP + H+ + dADP (rxn01128; conditional)
  requires: Uridine kinase (EC 2.7.1.48) [C1]
H2O + Uridine <=> Uracil + D-Ribose (rxn00797; conditional)
H2O + dCMP => Phosphate + Deoxycytidine (rxn01218; conditional)
  requires: 5'-nucleotidase (EC 3.1.3.5)
ATP + Deoxycytidine <=> ADP + H+ + dCMP (rxn01220; conditional)
  requires: Deoxycytidine kinase (EC 2.7.1.74)
ATP + dCMP <=> ADP + dCDP (rxn01219; conditional)
  requires: Cytidylate kinase (EC 2.7.4.14)
H2O + dCDP => Phosphate + H+ + dCMP (rxn01221; conditional)
H2O + H+ + Cytidine => NH3 + Uridine (rxn01368; conditional)
  requires: Cytidine deaminase (EC 3.5.4.5)
dGTP + Uridine <=> H+ + UMP + dGDP (rxn01370; conditional)
  requires: Uridine kinase (EC 2.7.1.48) [C1]
dGTP + Cytidine <=> CMP + H+ + dGDP (rxn01510; conditional)
  requires: Uridine kinase (EC 2.7.1.48) [C1]
ATP + dTDP <=> ADP + TTP (rxn01512; conditional)
  requires: Nucleoside diphosphate kinase (EC 2.7.4.6) OR nucleoside-diphosphate kinase (EC 2.7.4.6)
H2O + TTP => Phosphate + H+ + dTDP (rxn01514; conditional)
TTP + Cytidine <=> CMP + H+ + dTDP (rxn01515; conditional)
  requires: Uridine kinase (EC 2.7.1.48) [C1]
Uridine + TTP <=> H+ + UMP + dTDP (rxn01516; conditional)
  requires: Uridine kinase (EC 2.7.1.48) [C1]
Uridine + dCTP <=> H+ + UMP + dCDP (rxn01674; conditional)
  requires: Uridine kinase (EC 2.7.1.48) [C1]
ATP + dCDP <=> ADP + dCTP (rxn01673; conditional)
  requires: Nucleoside diphosphate kinase (EC 2.7.4.6) OR nucleoside-diphosphate kinase (EC 2.7.4.6)
H2O + H+ + dCTP => NH3 + dUTP (rxn01672; conditional)
  requires: Deoxycytidine triphosphate deaminase (EC 3.5.4.13)
H2O + dUTP => Phosphate + H+ + dUDP (rxn01677; conditional)
UDP + trdrd => H2O + dUDP + trdox (rxn06075; conditional)
  requires: Ribonucleotide reductase of class Ia (aerobic), beta subunit (EC 1.17.4.1) OR (Ribonucleotide reductase of class Ib (aerobic), beta subunit (EC 1.17.4.1) AND Ribonucleotide reduction protein NrdI AND Ribonucleotide reductase of class Ib (aerobic), alpha subunit (EC 1.17.4.1)) OR Ribonucleotide reductase of class Ia (aerobic), alpha subunit (EC 1.17.4.1)
UTP + trdrd => H2O + dUTP + trdox (rxn05236; conditional)
  requires: Ribonucleotide reductase of class III (anaerobic), large subunit (EC 1.17.4.2) OR ribonucleoside-triphosphate reductase (EC 1.17.4.2)
Uridine + dUTP <=> H+ + UMP + dUDP (rxn01679; conditional)
  requires: Uridine kinase (EC 2.7.1.48) [C1]
ATP + Deoxyuridine <=> ADP + H+ + dUMP (rxn01518; conditional)
  requires: Thymidine kinase (EC 2.7.1.21)
H2O + dUMP => Phosphate + Deoxyuridine (rxn01521; conditional)
  requires: 5'-nucleotidase (EC 3.1.3.5) OR 5-nucleotidase SurE (EC 3.1.3.5)
dCTP + Cytidine <=> CMP + H+ + dCDP (rxn01705; conditional)
  requires: Uridine kinase (EC 2.7.1.48) [C1]
CDP + trdrd => H2O + dCDP + trdox (rxn06076; conditional)
  requires: Ribonucleotide reductase of class Ia (aerobic), beta subunit (EC 1.17.4.1) OR (Ribonucleotide reductase of class Ib (aerobic), beta subunit (EC 1.17.4.1) AND Ribonucleotide reduction protein NrdI AND Ribonucleotide reductase of class Ib (aerobic), alpha subunit (EC 1.17.4.1)) OR Ribonucleotide reductase of class Ia (aerobic), alpha subunit (EC 1.17.4.1)
dUTP + Cytidine <=> CMP + H+ + dUDP (rxn01706; conditional)
  requires: Uridine kinase (EC 2.7.1.48) [C1]
H2O + H+ + Deoxycytidine => NH3 + Deoxyuridine (rxn01800; conditional)
  requires: Cytidine deaminase (EC 3.5.4.5)
5-10-Methylenetetrahydrofolate + dUMP + FADH2 <=> FAD + Tetrahydrofolate + dTMP (rxn04464; conditional)
  requires: Thymidylate synthase (FAD) (EC 2.1.1.148)
2 H2O + dCTP <=> PPi + NH3 + dUMP (rxn05059; conditional)
NADPH + H+ + trdox <=> NADP + trdrd (rxn05289; conditional)
  requires: Thioredoxin reductase (EC 1.8.1.9)